Reaction: H+ + NADPH + O2 + Apigenin <-> H2O + NADP+ + Luteolin (SABIO-RK)
Pathways: Biosynthesis of secondary metabolites; Flavone and flavonol biosynthesis; Flavonoid biosynthesis; Metabolic pathways
KEGG Reaction: R06537